Reaction catalysed:
- 3-(methylsulfanyl)propanoyl-CoA + oxidized [electron-transfer flavoprotein] + H(+) = 3-(methylsulfanyl)acryloyl-CoA + reduced [electron-transfer flavoprotein]
Rhea reactions: 3-(methylsulfanyl)propanoyl-CoA + oxidized [electron-transfer flavoprotein] + H(+) = 3-(methylsulfanyl)acryloyl-CoA + reduced [electron-transfer flavoprotein] (RHEA:52612)
Cofactors recorded on its proteins: FAD (2)

Swiss-Prot proteins (2 in 2 organisms):
- Roseovarius nubinhibens (strain ATCC BAA-591 / DSM 15170 / ISM): dmdC (A3SI50)
- Ruegeria pomeroyi (strain ATCC 700808 / DSM 15171 / DSS-3) (Silicibacter pomeroyi): dmdC (Q5LLW7)

This is EC 1.3.99.41, 3-(methylsulfanyl)propanoyl-CoA 2-dehydrogenase.
Class: Oxidoreductases (EC 1.-.-.-) > Acting on the CH-CH group of donors (EC 1.3.-.-) > With other acceptors (EC 1.3.99.-)
Comments:
- The enzyme, found in marine bacteria, participates in a 3-(methylsulfanyl)propanoate degradation pathway.
- Based on similar enzymes, the in vivo electron acceptor is likely electron-transfer flavoprotein (ETF).
